Caption: (A) Schematic structures of NAD(H) and NADP(H). Adenine and nicotinamide connect to ribose unit. Those riboses connect each other through pyrophosphate. NADP(H) has a third phosphate group connected to the ribose unit of adenosine. (B) Oxidized and reduced forms of nicotinamide group. Nicotinamide group of NAD+ and NADP+ acquires two electrons to convert to NADH and NADPH, respectively. (C) Overview of the biological roles of PNs as electron carriers and signal mediators. NADP+ is reduced by the pentose phosphate pathway. The NADPH is utilized for scavenging ROS as well as reducing oxidized proteins through Trx and GSH systems. NAD+ is reduced by several catabolic pathways such as the glycolytic pathway and the tricarboxylic acid (TCA) cycle. The electron provided from NADH is transferred to the electron transport chain to convert ADP into ATP. Noxs utilize both NADH and NADPH as electron donors. Genotoxic stress including ROS, damages DNA, which is recognized by PARP-1. The highly activated PARP-1 facilitates poly ADP-ribosylation, an important step in DNA repair, resulting in depletion of NAD+. Energy production is impaired when NAD+ is depleted. Under starvation conditions, nutritional catabolism is attenuated, which results in an increased NAD+/NADH ratio resulting in activation of Sirt1. Grx: Glutharedoxin; Gpx: Gluthathione perodixdase; Prx: Peroxiredoxin.
Paper: Regulation of cell survival and death by pyridine nucleotides. Shin-ichi Oka, et al. Circ Res. ;111(5):611-627. PMC3523888, F1
Pathway figure: Schematic structures of NAD(H) and NADP(H)
